Caption: Simplified view of enterohepatic sterol metabolism intestinal uptake of sterols, including cholesterol (CH), phytosterols (P), stanols (S), and fat-soluble vitamins (not shown for clarity), into enterocytes is facilitated by the unidirectional NPC1L1 transporter, a process blocked by ezetimibe (EZ). Net sterol absorption is increased by recessive mutations of either ABCG5 or ABCG8, which encodes the ATP-binding cassette transporters G5 and 8, which preferentially efflux S and P back into the intestinal lumen. A proportion of enterocyte CH and esterified CH (not shown) is packaged into chylomicrons (CM) and released into lymph. In hepatocytes, ABC transporters pump sterols (ABCG5/8), bile acids (ABCB11), and phospholipids (ABCB4, not shown) into biliary canaliculi. Effluxed CH can be recaptured by NPC1L1 and reabsorbed. Mixed micelles formed in biliary canaliculi from phospholipids, cholesterol, and bile acids are stored in the gall bladder until their release is stimulated. Noncholesterol sterols reduce the incorporation of cholesterol into mixed micelles (), thereby reducing cholesterol uptake by the NPC1L1-mediated process (, ). The majority of bile acids are recovered by the ileum. Emerging data (not shown for clarity) indicate that the ABCG5/8 transporter may also facilitate noncholesterol sterol stimulation of intestinal cholesterol excretion through a nonbiliary route (, ) Cholesterol 7 α -hydroxylase (CYP7A1) initiates the classic bile acid synthetic pathway to replace those eliminated in feces.
Paper: Mechanisms and genetic determinants regulating sterol absorption, circulating LDL levels, and sterol elimination: implications for classification and disease risk. Sebastiano Calandra, et al. J Lipid Res. 2011 Nov;52(11):1885-1926. PMC3284125, Fig. 1
Pathway figure: Mechanisms and genetic determinants regulating sterol absorption, circulating LDL levels, and sterol elimination: implications for classification and disease risk
